IRF9: innate immunity interactions
Curated in InnateDB. Organism: Homo sapiens.

CCL19 physically interacts with IRF9 (physical interaction; CCL19 dna). affinity chromatography technology, monocyte, peripheral blood mononuclear cell, PMID 17182562
Complex of 3 interactors (physical association). anti bait coimmunoprecipitation, B cell, Burkitt lymphoma cell line, PMID 21268015
Complex of 3 interactors (physical association). anti bait coimmunoprecipitation, epithelial cell of lung, lung adenocarcinoma cell line, PMID 21178011
Complex of 3 interactors (physical association). coimmunoprecipitation, epithelial cell, connective tissue, PMID 9242679
Complex of 3 interactors (physical association). pull down, kidney cell line, PMID 18456457
Complex of 3 interactors (physical association; CXCL10 dna). electrophoretic mobility supershift assay, fibrosarcoma cell line, PMID 9794404
Complex of 3 interactors (physical association; IFI6 dna). chromatin immunoprecipitation assays, fibrosarcoma cell line, PMID 17923090
Complex of 3 interactors (physical association; ISG15 dna). electrophoretic mobility supershift assay, bronchoalveolar lavage, PMID 12654826
Complex of 3 interactors (physical association; ISG15 dna). electrophoretic mobility supershift assay, epithelial cell of lung, lung adenocarcinoma cell line, PMID 11882993
Complex of 3 interactors (physical association; OAS1 dna). electrophoretic mobility supershift assay, fibrosarcoma cell line, PMID 15668228
Complex of 4 interactors (physical association). chromatin immunoprecipitation assays, B cell, B-lymphoblastoid cell line, PMID 15805103
Complex of 4 interactors (physical association; EIF2AK2 dna). electrophoretic mobility supershift assay, fibroblast cell line, PMID 12954221
Complex of 4 interactors (physical association; ISG15 dna). electrophoretic mobility supershift assay, alveolar macrophage, PMID 10925286
Complex of 4 interactors (physical association; ISG15 dna). electrophoretic mobility supershift assay, fibroblast, embryonic fibroblast cell line, PMID 20943654
Complex of 4 interactors (physical association; Mx1 dna). electrophoretic mobility supershift assay, fibroblast, embryonic fibroblast cell line, PMID 20943654
Complex of 4 interactors (physical interaction; IRF7 dna). electrophoretic mobility supershift assay, epithelial cell, alveolar cell type II, PMID 14578356
Complex of 4 interactors (physical interaction; STAT1 as Trancription factor, STAT2 as Trancription factor, IRF9 as Transcription factor, ISG15 as Trancription factor target; ISG15 dna). electrophoretic mobility supershift assay, epithelial cell, cervical cancer cell line, PMID 9242679
EIF2AK2 interacts with IRF9 (physical association; EIF2AK2 dna). chromatin immunoprecipitation assay, epithelial cell of lung, lung adenocarcinoma cell line, PMID 21178011
EVL interacts with IRF9 (transcriptional regulation; EVL dna). chromatin immunoprecipitation assays, promyelocytic leukemia cell line, PMID 19151778
GBP1 interacts with IRF9 (physical association; GBP1 dna). chromatin immunoprecipitation assays, epithelial cell, adrenocortical carcinoma cell, PMID 16195385
IFI27 interacts with IRF9 (physical association; IFI27 dna). chromatin immunoprecipitation assays, epithelial cell, adrenocortical carcinoma cell, PMID 16195385
IFI6 interacts with IRF9 (physical association; IFI6 dna). chromatin immunoprecipitation assays, epithelial cell, mammary gland, PMID 17016442; chromatin immunoprecipitation assays, epithelial cell, adrenocortical carcinoma cell, PMID 16195385
IFIT1 interacts with IRF9 (physical association; IFIT1 dna). chromatin immunoprecipitation assays, epithelial cell, adrenocortical carcinoma cell, PMID 16195385
IFIT2 interacts with IRF9 (physical association; IFIT2 dna). chromatin immunoprecipitation assays, fibroblast, foreskin fibroblast cell line, PMID 16497831
IFITM1 interacts with IRF9 (physical association; IFITM1 dna). chromatin immunoprecipitation assays, epithelial cell, adrenocortical carcinoma cell, PMID 16195385
IFITM3 interacts with IRF9 (physical association; IFITM3 dna). chromatin immunoprecipitation assays, epithelial cell, adrenocortical carcinoma cell, PMID 16195385
IFNAR2 interacts with IRF9 (physical association). anti bait coimmunoprecipitation, epithelial cell, cervical cancer cell line, PMID 17923090; anti tag coimmunoprecipitation, kidney cell line, PMID 17923090; coimmunoprecipitation, kidney cell line, PMID 17923090; affinity chromatography technology, PMID 17923090
IL12A interacts with IRF9 (physical association; IL12A dna). affinity chromatography technology, monocyte, blood, PMID 19164128
IRF7 interacts with IRF9 (physical association; IRF7 dna). chromatin immunoprecipitation assays, epithelial cell, cervical cancer cell line, PMID 18028425
IRF9 physically associates with IRF9 (physical association). chromatin immunoprecipitation assays, epithelial cell, adrenocortical carcinoma cell, PMID 16195385
ISG15 interacts with IRF9 (physical association; ISG15 dna). electrophoretic mobility supershift assay, epithelial cell, cervical cancer cell line, PMID 15047834; electrophoretic mobility supershift assay, melanoma cell line, PMID 9605150
KPNA3 physically interacts with IRF9 (physical interaction). gst pull down, PMID 15175343
KPNA4 physically interacts with IRF9 (physical interaction). gst pull down, PMID 15175343
KPNA6 physically interacts with IRF9 (physical interaction). gst pull down, PMID 15175343
OAS1 interacts with IRF9 (physical association; OAS1 dna). electrophoretic mobility supershift assay, myeloblast, promyelocytic leukemia cell line, PMID 15978943; electrophoretic mobility supershift assay, epithelial cell, hepatoma cell line, PMID 11162614; electrophoretic mobility supershift assay, PMID 10497156
RSAD2 physically interacts with IRF9 (physical interaction; RSAD2 dna). affinity chromatography technology, kidney cell line, PMID 16849320
STAT1 interacts with IRF9 (physical association). chromatin immunoprecipitation assays, epithelial cell, adrenocortical carcinoma cell, PMID 16195385
STAT1 physically interacts with IRF9 (physical interaction). two hybrid, PMID 8943351; gst pull down, PMID 8943351; pull down, PMID 8943351
STAT2 interacts with IRF9 (physical association). anti bait coimmunoprecipitation, myeloblast, promyelocytic leukemia cell line, PMID 15978943; anti tag coimmunoprecipitation, epithelial cell, embryonic kidney cell line, PMID 21903422; affinity chromatography technology, PMID 9242679; affinity chromatography technology, PMID 21903422
STAT2 interacts with IRF9 (physical association). chromatin immunoprecipitation assays, epithelial cell, adrenocortical carcinoma cell, PMID 16195385
STAT2 physically interacts with IRF9 (physical interaction). coimmunoprecipitation, fibrosarcoma cell line, PMID 9242679; unspecified method, PMID 9242679; two hybrid, PMID 8943351; pull down, PMID 8943351; pull down, PMID 9242679
STAT3 interacts with IRF9 (physical association). chromatin immunoprecipitation assays, epithelial cell, adrenocortical carcinoma cell, PMID 17182572
TP53 interacts with IRF9 (physical association). anti tag coimmunoprecipitation, epithelial cell, hepatoma cell line, PMID 18220274